Activation of IL1B following cleavage by S.pyogenes speB, leading to inflammatory response (Human)
Organism: Homo sapiens, Streptococcus pyogenes serotype M1
Type: Gene Ontology causal activity model
Gene products: GSDMD, IL1B, speB

Activities:
1. cysteine-type endopeptidase activity, enabled by speB [direct assay: PMID 28331908]
   input: IL1B [PMID 28331908]
   occurs in: cytosol (part of skin epidermis) [PMID 35545676]
   part of: protein maturation [PMID 28331908]
   directly positively regulates (+) step 2 (GSDMD wide pore channel activity) [direct assay: PMID 28331908]

2. wide pore channel activity, enabled by GSDMD [direct assay: PMID 33883744]
   input: IL1B [PMID 33883744]
   occurs in: plasma membrane [PMID 33883744]
   part of: protein secretion (part of positive regulation of inflammatory response) [PMID 33883744]
   directly positively regulates (+) step 3 (IL1B cytokine activity) [direct assay: PMID 33883744]

3. cytokine activity, enabled by IL1B [direct assay: PMID 1919436]
   occurs in: extracellular region [PMID 33377178]
   part of: interleukin-1-mediated signaling pathway [PMID 1919436]